KLF15 (KLF transcription factor 15)
Homo sapiens, PhosphoSitePlus regulatory sites

Protein type: C2H2-type zinc finger protein; DNA-binding; Transcription factor
UniProt: Q9UIH9

Modified sites with a known effect (1):
- S238 phosphorylation: ESGTGPAsPGQAPEN | function: protein stabilization; intracellular localization | process: carcinogenesis, induced; cell growth, induced; transcription, induced | note: inhibits ubiquitination | PMID 37853052
